18-hydroxynorfluorocurarine reductase
EC 1.5.1.57
Also called: Wieland-Gumlich aldehyde synthase

[Reactions in KEGG]
  18-Hydroxynorfluorocurarine + NADPH + H+ <=> Wieland-Gumlich aldehyde + NADP+ (R13333)

[Pathways]
  Indole alkaloid biosynthesis (map00901)
  Metabolic pathways (map01100)
  Biosynthesis of secondary metabolites (map01110)

[Orthologs]
  18-hydroxynorfluorocurarine reductase (WS, K27783)
